Malonyl-CoA biosynthesis in Caulobacter sp. (strain K31)

Class: Lipid metabolism

Sub-pathway: malonyl-CoA from acetyl-CoA
Step 1 of 1: Acetyl-coenzyme A carboxylase carboxyl transferase subunit alpha, gene accA (Caul_0734), UniProt B0T8G4, EC 2.1.3.15
  N(6)-carboxybiotinyl-L-lysyl-[protein] + acetyl-CoA = N(6)-biotinyl-L-lysyl-[protein] + malonyl-CoA [RHEA:54728]
  Location: Cytoplasm
  Evidence for the pathway: by sequence model
Step 1 of 1: Acetyl-coenzyme A carboxylase carboxyl transferase subunit beta, gene accD (Caul_4978), UniProt B0T695, EC 2.1.3.15
  N(6)-carboxybiotinyl-L-lysyl-[protein] + acetyl-CoA = N(6)-biotinyl-L-lysyl-[protein] + malonyl-CoA [RHEA:54728]
  Location: Cytoplasm
  Evidence for the pathway: by sequence model
